MED4-AS1 (Homo sapiens): relations recorded in Comparative Toxicogenomics Database

MED4-AS1 is affected by Lactic Acid [PMID 30851411]; gold molecular entity [PMID 34973136]; sodium arsenite [PMID 34032870].